Pathway figure: Cyclic nucleotides signaling pathway in plant cells
Paper: Downstream Targets of Cyclic Nucleotides in Plants. Brygida Świeżawska, et al. Front Plant Sci. 2018;9:1428. PMC6174285, F1
Automatic matches of the figure's words to Homo sapiens gene names (unchecked): GC, PSIP1, ACP1

Caption: Cyclic nucleotides signaling pathway in plant cells. The figure draws on actual knowledge about biosynthesis and signal transduction of cNMPs in plants. AC, adenylyl cyclase; AMP, adenosine monophosphate; AtBRI1, A. thaliana brassinosteroid receptor; AtClAP, A. thaliana clathrin assembly protein; AtGC1, A. thaliana guanylyl cyclase; AtKUP7, A. thaliana K+-uptake permease 7; ATP, adenosine triphosphate; AtPepR1, A. thaliana peptide signaling molecule (Pep1) receptor; AtPSKR1, A. thaliana phytosulfokine receptor 1; AtWAKL1, A. thaliana stress-responsive wall-associated kinase-like molecule; cAMP, cyclic adenosine monophosphate; cGMP, cyclic guanosine monophosphate; CNBD, cyclic nucleotide binding domain; CNGC, cyclic nucleotide gated channel; GC, guanylyl cyclase; GMP, guanosine monophosphate; GTP, guanosine triphosphate; HpAC1, Hippeastrum hybridum adenylyl cyclase 1; HpGC1, Hippeastrum hybridum guanylyl cyclase 1; MpCAPE, Marchantia polymorpha combined AC with PDE; PDE, phosphodiesterase; PKV, protein kinase viroid induced protein; PnGC1, Pharbitis nil guanylyl cyclase 1; PnPKG, Pharbitis nil cyclic GMP-dependent protein kinase; PsiP1, pollen signaling protein with adenylyl cyclase activity; SBPK, Solanum berthaultii protein kinase; ZmGC1, Zea mays guanylyl cyclase 1.
